One subsystem of Published model iRS605_fixed, a genome-scale metabolic model of an organism that the file does not name: 7 reactions.
The model file names no subsystems; reactions are grouped by the subsystem or pathway that their identifiers have in BiGG, VMH, KEGG or MetaCyc, so a group may be only a fragment of its pathway.

1. alanine racemase, EC 5.1.1.1
   L-Alanine <-> D-Alanine  (cytosol)

2. D-alanine-D-alanine ligase (reversible)
   2 D-Alanine + ATP <-> ADP + D-Alanyl-D-alanine + H+ + Phosphate  (cytosol)

3. L-alanine transaminase, EC 2.6.1.2
   2-Oxoglutarate + L-Alanine <-> L-Glutamate + Pyruvate  (cytosol)

4. aspartate-semialdehyde dehydrogenase, irreversible
   4-Phospho-L-aspartate + H+ + NADPH -> L-Aspartate 4-semialdehyde + NADP+ + Phosphate  (cytosol)

5. L-asparaginase, EC 3.5.1.1, 3.5.1.38, 3.5.5.4
   L-Asparagine + H2O -> L-Aspartate + Ammonium  (cytosol)

6. asparagine synthase (glutamine-hydrolysing), EC 6.3.5.4
   L-Aspartate + ATP + L-Glutamine + H2O -> AMP + L-Asparagine + L-Glutamate + H+ + Diphosphate  (cytosol)

7. L-aspartate oxidase, EC 1.4.3.16, 1.4.3.2
   L-Aspartate + NAD+ -> 2 H+ + Iminoaspartate + NADH  (cytosol)

Subsystem: Alanine and Aspartate Metabolism